Dimercaprol
Rattus norvegicus, Comparative Toxicogenomics Database, MeSH D004112

Interactions in context:
- Dimercaprol inhibits the reaction [oxophenylarsine inhibits the reaction [INS protein results in decreased phosphorylation of SLC2A4 protein]] (PMID 8048502)
- Dimercaprol inhibits the reaction [Mercuric Chloride results in decreased activity of TXNRD1 protein] (PMID 20810785)

Effects on cell and tissue processes:
- Dimercaprol inhibits the reaction [sodium arsenite inhibits the reaction [Acetylcholine inhibits the reaction [Phenylephrine results in increased artery smooth muscle contraction]]], in Aorta, Thoracic (PMID 23921152)
- Dimercaprol inhibits the reaction [sodium arsenite affects glutathione metabolic process], in Brain (PMID 23921152)
- Dimercaprol inhibits the reaction [[sodium arsenite affects glutathione metabolic process] which results in decreased abundance of Glutathione], in Brain (PMID 23921152)
- Dimercaprol inhibits the reaction [sodium arsenite results in increased lipid oxidation], in Brain (PMID 23921152)
- Dimercaprol inhibits the reaction [[sodium arsenite results in increased lipid oxidation] which results in increased abundance of Thiobarbituric Acid Reactive Substances], in Brain (PMID 23921152)
- Dimercaprol inhibits the reaction [sodium arsenite results in decreased positive regulation of nitric oxide biosynthetic process], in Serum (PMID 23921152)
- Dimercaprol inhibits the reaction [[sodium arsenite results in decreased positive regulation of nitric oxide biosynthetic process] which results in decreased abundance of Nitrites], in Serum (PMID 23921152)
- Dimercaprol inhibits the reaction [sodium arsenite results in increased positive regulation of superoxide anion generation], in Aorta, Thoracic (PMID 23921152)
